# proctolin receptor
KEGG ortholog K26202
Symbol: Proc-R

Functional classification
  KEGG Orthology (KO) > Brite Hierarchies > Protein families: signaling and cellular processes > G protein-coupled receptors
  G protein-coupled receptors > Rhodopsin family > Peptide > Neuropeptide receptors

Genes in model organisms
  Drosophila melanogaster (fruit fly): Proc-R

Cross-references
  GO: 0008188
  TC: 9.A.14

References
  Egerod K et al. Molecular identification of the first insect proctolin receptor. Biochem Biophys Res Commun 306:437-42 (2003) PMID:12804582
